Data on one enzyme class from the literature (BRENDA) (part 2 of 2)
Reaction: ATP + H2O + quaternary amine-[quaternary amine-binding protein][side 1] = ADP + phosphate + quaternary amine[side 2] + [quaternary amine-binding protein][side 1]

Horn, C.; Jenewein, S.; Tschapek, B.; Bouschen, W.; Metzger, S.; Bremer, E.; Schmitt, L. Monitoring conformational changes during the catalytic cycle of OpuAA, the ATPase subunit of the ABC transporter OpuA from Bacillus subtilis (2008), Biochem. J., 412, 233-244.
Organisms: Bacillus subtilis
Natural substrates and products: ATP + H2O -> ADP + phosphate
Substrates and products: ATP + H2O -> ADP + phosphate (ATPase activity of monomeric OpuA protein measured in wild-type and single cysteine mutants, structural information on the architecture of the OpuA-ATPase by application of FRET techniques, C-terminal catalytic domain, helical domain and accessory domain analyzed)
KM: 0.6 mM for ATP (wild-type, performed in 10 mM sodium phosphate, pH 7.5 and 1 M NaCl, monomeric form); 0.7 mM for ATP (mutant S45C, performed in 10 mM sodium phosphate, pH 7.5 and 1 M NaCl, monomeric form); 1.7 mM for ATP (mutant F19W, performed in 10 mM sodium phosphate, pH 7.5 and 1 M NaCl, monomeric form); 2.8 mM for ATP (mutant G161C, performed in 10 mM sodium phosphate, pH 7.5 and 1 M NaCl, monomeric form)
Specific activity: studies on architecture and potential roles of the C-terminal accessory domain in structural and functional protein regulation performed, conformational changes during the catalytic cycle of the ATPase unit of OpuA protein determined, single cysteine mutants generated, static and time-resolved FRET measurements applied, molecular modelling and structural analysis shown
Variants: F19W (mutant analyzed); G161C (single cysteine mutants generated by site-directed mutagenesis); S171C (single cysteine mutants generated by site-directed mutagenesis); S45C (single cysteine mutants generated by site-directed mutagenesis)
pH optimum: 7.5 (assay at)
Temperature optimum: 22 °C (assay at)
Temperature range: 20-24 °C (assay at)
Cloning: expressed in Escherichia coli, cysteine mutants generated and inserted into pBAD33
Purification: gel filtration

Dreux, N.; Albagnac, C.; Sleator, R.D.; Hill, C.; Carlin, F.; Morris, C.E.; Nguyen-the, C. Glycine betaine improves Listeria monocytogenes tolerance to desiccation on parsley leaves independent of the osmolyte transporters BetL, Gbu and OpuC (2008), J. Appl. Microbiol., 104, 1221-1227.
Organisms: Listeria monocytogenes, Listeria monocytogenes LO28
Natural substrates and products: ATP + H2O + glycine betaine/out -> ADP + phosphate + glycine betaine/in [Listeria monocytogenes, Listeria monocytogenes LO28]
Substrates and products: ATP + H2O + glycine betaine/out -> ADP + phosphate + glycine betaine/in (effects of glycine betaine on the survival of Listeria monocytogenes on leaf surfaces under low humidity studied, protective effect of glycine betaine on survival determined, independence of intracellular glycine betaine accumulation by known uptake systems shown) [Listeria monocytogenes, Listeria monocytogenes LO28]
Specific activity: protective effects of glycine betaine on the survival of Listeria monocytogenes on leaf surfaces studied, mutants carrying deletions in glycine betaine uptake systems analyzed, inoculation of leaves described, enumeration of bacterial populations determined, statistical analysis performed [Listeria monocytogenes]

Smits, S.H.; Hoeing, M.; Lecher, J.; Jebbar, M.; Schmitt, L.; Bremer, E. The compatible-solute-binding protein OpuAC from Bacillus subtilis: ligand binding, site-directed mutagenesis, and crystallographic studies (2008), J. Bacteriol., 190, 5663-5671.
Organisms: Bacillus subtilis
Natural substrates and products: ATP + H2O + dimethylsulfonioacetate/out -> ADP + phosphate + dimethylsulfonioacetate/in (OpuA is a classic ABC importer that relies on a substrate binding protein priming the transporter with specificity and selectivity)
Substrates and products: ATP + H2O + dimethylsulfonioacetate/out -> ADP + phosphate + dimethylsulfonioacetate/in (a sulfobetaine); analysis of the OpuA-binding protein OpuAC by structural and mutational means with respect to dimethylsulfonioacetate binding, crystal structure determination and analysis, overview

Du, Y.; Shi, W.W.; He, Y.X.; Yang, Y.H.; Zhou, C.Z.; Chen, Y. Structures of the substrate-binding protein provide insights into the multiple compatible solute binding specificities of the Bacillus subtilis ABC transporter OpuC (2011), Biochem. J., 436, 283-289.
Organisms: Bacillus subtilis
Variants: T94D (shares a quite similar pattern of fluorescence spectrum to that of the paralogue OpuBC. Only choline can trigger obvious changes of fluorescence intensity of mutant T94D, whereas carnitine, GB and ectoine cannot); Y91A (complete loss of binding affinity); Y91F (slight decrease in binding affinity); Y91W (slight decrease in binding affinity)
Crystal structure: substrate-binding protein OpuCC in the apo-form and in complex with carnitine, glycine betaine, choline and ectoine to 2.3, 2.7, 2.4, 1.9 and 2.1 A resolution, respectively. OpuCC is composed of two alpha/beta/alpha globular sandwich domains linked by two hinge regions, with a substrate-binding pocket located at the interdomain cleft. Upon substrate binding, the two domains shift towards each other to trap the substrate
Cloning: expression in Escherichia coli

Gul, N.; Schuurman-Wolters, G.; Karasawa, A.; Poolman, B. Functional characterization of amphipathic alpha-helix in the osmoregulatory ABC transporter OpuA (2012), Biochemistry, 51, 5142-5152.
Organisms: Lactococcus lactis
Function: physiological function (the amphipathic alpha-helix fused to the core of the transmembrane domain of the OpuABC subunit is located close to the membrane surface, where its hydrophobic face interacts with the transport protein rather than the membrane lipids. The amphipathic alpha-helix of OpuA is necessary for high activity of OpuA but is not critical for the biogenesis of the protein or the ionic regulation of transport)
Localisation: membrane (the amphipathic alpha-helix fused to the core of the transmembrane domain of the OpuABC subunit is located close to the membrane surface, where its hydrophobic face interacts with the transport protein rather than the membrane lipids. The amphipathic alpha-helix of OpuA is necessary for high activity of OpuA but is not critical for the biogenesis of the protein or the ionic regulation of transport)
Variants: deletion of the amphipathic alpha-helix inactivates OpuA. Deleting part of the helix but leaving the amino-terminus and linker region intact results in a major decrease in activity. The amphipathic alpha-helix is critical for maximal activity but not for the ionic regulation of the transporter; S24C (mutations in the amphipathic alpha-helix fused to the core of the transmembrane domain of the OpuABC subunit. Mutation does not have distant structural effects on the overall conformation of the transporter); T23C (mutations in the amphipathic alpha-helix fused to the core of the transmembrane domain of the OpuABC subunit. Mutation does not have distant structural effects on the overall conformation of the transporter); T25C (mutations in the amphipathic alpha-helix fused to the core of the transmembrane domain of the OpuABC subunit. Mutation does not have distant structural effects on the overall conformation of the transporter)
Cloning: expression in Lactococcus lactis

Pittelkow, M.; Tschapek, B.; Smits, S.H.; Schmitt, L.; Bremer, E. The crystal structure of the substrate-binding protein OpuBC from Bacillus subtilis in complex with choline (2011), J. Mol. Biol., 411, 53-67.
Organisms: Bacillus subtilis, Bacillus subtilis JH642
Variants: D149A (decrease in choline binding affinity by approximately 18fold) [Bacillus subtilis]; D149A/L155A (decrease in choline binding affinity by approximately 38fold) [Bacillus subtilis]; D74A (mutant is unable to bind choline) [Bacillus subtilis]; L155A (decrease in choline binding affinity by approximately 25fold) [Bacillus subtilis]; M21A (decrease in choline binding affinity by approximately 3fold) [Bacillus subtilis]; N115A (mutant is unable to bind choline) [Bacillus subtilis]; Q19A (decrease in choline binding affinity by approximately 15fold) [Bacillus subtilis]; Q19A/L155A (mutant is unable to bind choline) [Bacillus subtilis]
Crystal structure: substrate-binding protein OpuBC in complex with choline, to 1.6 A resolution. The positively charged trimethylammonium head group of choline is wedged into an aromatic cage formed by four tyrosine residues and is bound via cation-pi interactions. The hydroxyl group of choline protrudes out of this aromatic cage and makes a single interaction with residue Gln19. A water network stabilizes choline within its substrate-binding site and promotes indirect interactions between the two lobes of the OpuBC protein. Disruption of this intricate water network strongly reduces choline binding affinity or abrogates ligand binding [Bacillus subtilis]

Pilonieta, M.C.; Nagy, T.A.; Jorgensen, D.R.; Detweiler, C.S. A glycine betaine importer limits Salmonella stress resistance and tissue colonization by reducing trehalose production (2012), Mol. Microbiol., 84, 296-309.
Organisms: Salmonella enterica
Function: physiological function (strains lacking opuABCD accumulate more trehalose under stress conditions than wild-type strains. OpuABCD mutant strains are more resistant to high-salt, low-pH and -hydrogen peroxide, conditions that mimic aspects of innate immunity, in a trehalose-dependent manner. In addition, OpuABCD mutant strains require the trehalose production genes to outcompete wild-type strains in mice and macrophages)

Wolters, J.; Ronnie, P.; Gul, N.; Karasawa, A.; Andy-Mark, W.; Slotboom, D.; Poolman, B. Ligand binding and crystal structures of the substrate-binding domain of the ABC transporter OpuA (2010), PLoS ONE, 5, e10361.
Organisms: Lactococcus lactis
Substrates and products: ATP + H2O + glycine betaine/out -> ADP + phosphate + glycine betaine/in (product: OpuAC is highly specific for glycine betaine and the related proline betaine); ATP + H2O + proline betaine/out -> ADP + phosphate + proline betaine/in (product: OpuAC is highly specific for glycine betaine and the related proline betaine); other solute like proline and carnitine bind with affinities that are 3 to 4 orders of magnitude lower than for glycine betaine or proline betaine
Activators (+): the binding of glycine betaine to purified OpuA and OpuAC does not show any salt dependence or cooperative effects, in contrast to the transport activity
Inhibitors (-): carnitine; proline; proline betaine (competitive)
Ki: 0.048 mM for proline betaine (pH 7.0, 25°C); 0.065 mM for carnitine (pH 7.0, 25°C); 0.198 mM for proline (pH 7.0, 25°C)
Crystal structure: crystallization in an open and closed-liganded conformation, to 1.9 and 2.3 A resolution, respectively. Solutes like proline and carnitine bind with affinities that are 3 to 4 orders of magnitude lower than affinities of substrates glycine betaine or proline betaine. The low affinity substrates are not noticeably transported by membrane-reconstituted OpuA. The binding pocket is formed by three tryptophans coordinating the quaternary ammonium group of glycine betaine in the closed-liganded structure

Hoffmann, T.; Wensing, A.; Brosius, M.; Steil, L.; Voelker, U.; Bremer, E. Osmotic control of opuA expression in Bacillus subtilis and its modulation in response to intracellular glycine betaine and proline pools (2013), J. Bacteriol., 195, 510-522.
Organisms: Bacillus subtilis, Bacillus subtilis JH642
Natural substrates and products: ATP + H2O + glycine betaine/out -> ADP + phosphate + glycine betaine/in [Bacillus subtilis, Bacillus subtilis JH642]
Substrates and products: carnitine is not a substrate [Bacillus subtilis, Bacillus subtilis JH642]
Expression: up-regulated (enzyme expression is induced in response to an osmotic upshock and sustained high salinity) [Bacillus subtilis]
Localisation: membrane [Bacillus subtilis]

Karasawa, A.; Swier, L.J.; Stuart, M.C.; Brouwers, J.; Helms, B.; Poolman, B. Physicochemical factors controlling the activity and energy coupling of an ionic strength-gated ATP-binding cassette (ABC) transporter (2013), J. Biol. Chem., 288, 29862-29871.
Organisms: Lactococcus lactis, Lactococcus lactis Opu401
Natural substrates and products: ATP + H2O + quaternary amine/out -> ADP + phosphate + quaternary amine/in [Lactococcus lactis, Lactococcus lactis Opu401]
Metals and ions: K+ (activates) [Lactococcus lactis]; Mg2+ (activates) [Lactococcus lactis]
Inhibitors (-): Ca2+ [Lactococcus lactis]
Localisation: membrane [Lactococcus lactis]
Purification: nickel-Sepharose column chromatography [Lactococcus lactis]

Bashir, A.; Hoffmann, T.; Kempf, B.; Xie, X.; Smits, S.; Bremer, E. Plant-derived compatible solutes proline betaine and betonicine confer enhanced osmotic and temperature stress tolerance to Bacillus subtilis (2014), Microbiology, 160, 2283-2294.
Organisms: Bacillus subtilis
Substrates and products: ATP + H2O + betonicine/out -> ADP + phosphate + betonicine/in; ATP + H2O + glycine betaine/out -> ADP + phosphate + glycine betaine/in; ATP + H2O + L-proline betaine/out -> ADP + phosphate + L-proline betaine/in
Cloning: expressed in Escherichia coli BL21 cells

Gul, N.; Poolman, B. Functional reconstitution and osmoregulatory properties of the ProU ABC transporter from Escherichia coli (2013), Mol. Membr. Biol., 30, 138-148.
Organisms: Escherichia coli
Substrates and products: ATP + H2O + glycine betaine/out -> ADP + phosphate + glycine betaine/in (glycine betaine binds to the substrate-binding protein component ProX of ProU with high-affinity and is then transported via nucleotide-binding and transmembrane proteins ProXVW in an ATP-dependent manner)
Function: physiological function (the enzyme ontributes to the regulation of cell volume)

Teichmann, L.; Kuemmel, H.; Warmbold, B.; Bremer, E. OpuF a new Bacillus compatible solute ABC transporter with a substrate-binding protein fused to the trans-membrane domain (2018), Appl. Environ. Microbiol., 84, e01728-18 .
Organisms: Bacillus infantis, Ectobacillus panaciterrae, no activity in Bacillus subtilis
Function: evolution (OpuF is a member of the Opu family of transporters. OpuF is not present in Bacillus subtilis but it is widely distributed in members of the large Bacillus genus. OpuF is a representative of a sub-group of ABC transporters in which the substrate-binding protein (SBP) is fused to the trans-locating subunit (TMD). The OpuF system is a representative of a growing sub-group of ABC transporters in which the substrate-scavenging function of the SBP and the membrane-embedded substrate TMD are fused into a single polypeptide chain) [Bacillus infantis]; evolution (OpuF is a member of the Opu family of transporters. OpuF is widely distributed in members of the large Bacillus genus. OpuF is a representative of a sub-group of ABC transporters in which the substrate-binding protein (SBP) is fused to the trans-locating subunit (TMD). The OpuF system is a representative of a growing sub-group of ABC transporters in which the substrate-scavenging function of the SBP and the membrane-embedded substrate TMD are fused into a single polypeptide chain) [Ectobacillus panaciterrae]; an in silico model of the substrate-binding protein (SBP) domain of the transmembrane domain (TMD)-SPB hybrid protein OpuFB is established. It reveals the presence of an aromatic cage, a structural feature commonly present in ligand-binding sites of compatible solute importers [Bacillus infantis, Ectobacillus panaciterrae]; physiological function (OpuF is another Bacillus compatible solute ABC transporter with a substrate-binding protein fused to the transmembrane domain. OpuF mediates the import of glycine betaine, proline betaine, homobetaine and the marine osmolyte dimethylsulfoniopropionate (DMSP). The high affinity import of compatible solutes from environmental sources is an important aspect of the cellular defense of many Bacteria and Archaea against the harmful effects of high external osmolarity. The accumulation of these osmostress protectants counteracts high osmolarity instigated water efflux, drop in turgor to non-physiological values, and an undue increase in molecular crowding of the cytoplasm, they thereby foster microbial growth under osmotically unfavorable conditions) [Bacillus infantis, Ectobacillus panaciterrae]
Localisation: membrane (the solute ABC transporter has a substrate-binding protein fused to the transmembrane domain) [Bacillus infantis, Ectobacillus panaciterrae]
Cloning: gene opuF, functional expression and resonstitution of the OpuF transporter in Bacillus subtilis [Bacillus infantis, Ectobacillus panaciterrae]
Renaturation: functional expression and resonstitution of the OpuF transporter in Bacillus subtilis [Bacillus infantis, Ectobacillus panaciterrae]

Ronzheimer, S.; Warmbold, B.; Arnhold, C.; Bremer, E. The GbsR family of transcriptional regulators functional characterization of the OpuAR repressor (2018), Front. Microbiol., 9, 2536 .
Organisms: Bacillus infantis, Bacillus infantis NRRL B-14911, Bacillus subtilis, Bacillus subtilis 168
Natural substrates and products: ATP + H2O + quaternary amine-[quaternary amine-binding protein][side 1] -> ADP + phosphate + quaternary amine[side 2] + [quaternary amine-binding protein][side 1] [Bacillus subtilis, Bacillus infantis, Bacillus subtilis 168, Bacillus infantis NRRL B-14911]
Cofactors: ATP [Bacillus subtilis, Bacillus infantis]
Metals and ions: Mg2+ (required) [Bacillus subtilis, Bacillus infantis]
KM: dissociation constants of recombinant OpuAR for choline and glycine betaine are determined by intrinsic tryptophan fluorescence spectroscopy [Bacillus infantis]
Function: evolution (the amino acid sequences of the components of Bacillus subtilis OpuB and OpuC ABC transporters are closely related to each other because the opuB and opuC operon are likely the result of a gene duplication event. The least conserved component of these two transporter systems are their substrate binding proteins (OpuBC and OpuCC, respectively) with a degree of amino acid sequence identity of 71% of the mature proteins. Gene opuAA (UniProt ID O32243) encodes the glycine betaine transport ATP-binding protein OpuAA (quaternary-amine-transporting ATPase)) [Bacillus subtilis]; evolution (the amino acid sequences of the components of Bacillus subtilis OpuB and OpuC ABC transporters are closely related to each other because the opuB and opuC operon are likely the result of a gene duplication event. The least conserved component of these two transporter systems are their substrate binding proteins (OpuBC and OpuCC, respectively) with a degree of amino acid sequence identity of 71% of the mature proteins. Gene opuAA (UniProt ID O32243) encodes the glycine betaine transport ATP-binding protein OpuAA (quaternary-amine-transporting ATPase). OpuA-type ABC transporters are identified by assessing the amino acid sequence relatedness with the OpuAC substrate-binding protein from Bacillus subtilis) [Bacillus subtilis]; evolution (the genome sequence of Bacillus infantis NRRL B-14911 predicts in addition to OpuA, the presence of several other types of osmostress protectant uptake systems (e.g. OpuF, OpuD, OpuE)) [Bacillus infantis]; physiological function (five transporters for osmostress protectants (Opu) have been characterized in the systems for production of the compatible solutes proline and glycine betaine. Glycine betaine synthesis relies on the import of choline via the substrate-restricted OpuB system and the promiscuous OpuC transporter and its subsequent oxidation by the GbsAB enzymes. Transcription of the opuB and gbsAB operons is under control of the MarR-type regulator GbsR, which acts as an intracellular choline-responsive repressor. GbsR-/OpuAR-type proteins are an extended subgroup within the MarR-superfamily of transcriptional regulators and an additional type of substrate-inducible import system for osmostress protectants. The presence of either glycine betaine or proline betaine affords a substantial level of osmostress protection. Choline serves as the inducer for relief of GbsR-mediated repression of the Bacillus subtilis gbsAB and opuB operons) [Bacillus subtilis]; physiological function (five transporters for osmostress protectants (Opu) have been characterized in the systems for production of the compatible solutes proline and glycine betaine. Glycine betaine synthesis relies on the import of choline via the substrate-restricted OpuB system and the promiscuous OpuC transporter and its subsequent oxidation by the GbsAB enzymes. Transcription of the opuB and gbsAB operons is under control of the MarR-type regulator GbsR, which acts as an intracellular choline-responsive repressor. GbsR-/OpuAR-type proteins are an extended subgroup within the MarR-superfamily of transcriptional regulators and an additional type of substrate-inducible import system for osmostress protectants. The presence of either glycine betaine or proline betaine affords a substantial level of osmostress protection. Since the genome sequence of Bacillus infantis NRRL B-14911 lacks glycine betaine synthesis genes, it is readily understandable why choline is not osmostress protective, as this compound is not a compatible solute per se because its osmostress-relieving properties depend on its enzymatic conversion into glycine betaine) [Bacillus subtilis]; physiological function (five transporters for osmostress protectants (Opu) have been characterized in the systems for production of the compatible solutes proline and glycine betaine. Glycine betaine synthesis relies on the import of choline via the substrate-restricted OpuB system and the promiscuous OpuC transporter and its subsequent oxidation by the GbsAB enzymes. Transcriptional regulation of the Bacillus infantis opuA gene cluster via the GbsR-type regulator OpuAR, the Bacillus infantis GbsR protein is the OpuAR regulatory protein. GbsR-/OpuAR-type proteins are an extended subgroup within the MarR-superfamily of transcriptional regulators and an additional type of substrate-inducible import system for osmostress protectants. The presence of either glycine betaine or proline betaine affords a substantial level of osmostress protection. The major substrates (glycine betaine and proline betaine) of Bacillus infantis OpuA ABC importer also serve as inducers of OpuAR to relieve the DNA-binding activity of this repressor protein) [Bacillus infantis]
Expression: down-regulated (the MarR-type regulator GbsR, which acts as an intracellular choline-responsive repressor, controls the transcription of the opuB and gbsAB operons) [Bacillus subtilis, Bacillus infantis]
Crystal structure: OpuBC protein crystal structure analysis, PDB ID 3R6U [Bacillus subtilis, Bacillus infantis]
Cloning: gene opuAB, sequence comparisons [Bacillus subtilis]; gene opuAC, sequence comparisons [Bacillus subtilis]; opuA operon, the coding region of the opuA operon and the adjacent opuAR regulatory gene are cloned into the vector pX resulting in plasmid pCA-opuARA, sequence comparisons, recombinant expression in Bacillus subtilis strain TMB118, in which only the proline-specific osmostress OpuE transporter is present, the resulting strain is CAB2. opuAA0 Bacillus infantis-treA reporter gene fusions are constructed using primers opuAR treA Frag1/2 rev and either opuAR treA Frag1/4. Recombinant overexpression of StrepII-tagged OpuAR repressor and mutant derivatives from the P-tet promoter in the Escherichia coli B strain BL21 [Bacillus infantis]
Purification: recombinant wild-type and mutant OpuAR repressor proteins from Escherichia coli strain BL21 by affinity chromatography and gel filtration, determination of quaternary assembly of purified OpuAR protein [Bacillus infantis]

Ma, Y.; Wang, Q.; Gao, X.; Zhang, Y. Biosynthesis and uptake of glycine betaine as cold-stress response to low temperature in fish pathogen Vibrio anguillarum (2017), J. Microbiol., 55, 44-55 .
Organisms: Vibrio anguillarum serotype O1, Vibrio anguillarum serotype O1 MVM425
Natural substrates and products: ATP + H2O + quaternary amine-[quaternary amine-binding protein][side 1] -> ADP + phosphate + quaternary amine[side 2] + [quaternary amine-binding protein][side 1] [Vibrio anguillarum serotype O1, Vibrio anguillarum serotype O1 MVM425]
Cofactors: ATP [Vibrio anguillarum serotype O1]
Metals and ions: Mg2+ (required) [Vibrio anguillarum serotype O1]
Function: malfunction (in-frame deletion mutation in the two putative ABC transporters and three putative BCCT family transporters associated with glycine betaine uptake cannot block cellular accumulation of betaine glycine in Vibrio anguillarum under cold stress, suggesting the redundant feature in Vibrio anguillarum betaine transporter system) [Vibrio anguillarum serotype O1]; physiological function (Vibrio anguillarum possesses a putative glycine betaine synthesis system, which is encoded by betABI and synthesizes glycine betaine from its precursor choline. Significant up-regulation of the bet gene at the transcriptional level is noted in log phase in response to cold-stress. The accumulation of betaine glycine is only appearing at low growth temperatures, suggesting that response regulation of both synthesis system and transporter system are cold-dependent. Two putative ABC transporters and three putative BCCT family transporters are associated with glycine betaine uptake. Glycine betaine serves as an effective cold stress protectant, thus the enzyme complex is involved in cold adaptation of Vibrio anguillarum via regulation of the glycine betaine level) [Vibrio anguillarum serotype O1]; physiological function (Vibrio anguillarum possesses a putative glycine betaine synthesis system, which is encoded by betABI and synthesizes glycine betaine from its precursor choline. Significant upregulation of the bet gene at the transcriptional level is noted in log phase in response to cold-stress. The accumulation of betaine glycine is only appearing at low growth temperatures, suggesting that response regulation of both synthesis system and transporter system are cold-dependent. Two putative ABC transporters and three putative BCCT family transporters are associated with glycine betaine uptake. Glycine betaine serves as an effective cold stress protectant, thus the enzyme complex is involved in cold adaptation of Vibrio anguillarum via regulation of the glycine betaine level) [Vibrio anguillarum serotype O1]
Localisation: membrane [Vibrio anguillarum serotype O1]
Cloning: genes proW and proX are located on chromosome 2 (Vibrio anguillarum strain MVM425 genome is composed of two circular chromosomes) and encode ABC transporter permease and choline ABC transporter substrate-binding protein (glycine/betaine ABC transporter substrate-binding protein), respectively, DNA and amino acid sequence determination and analyis, sequence comparisons, quantitative real-time RT-PCR expression analysis [Vibrio anguillarum serotype O1]; genes proW, proX, and proV are located on chromosome 2 (Vibrio anguillarum strain MVM425 genome is composed of two circular chromosomes) and encode glycine betaine transporter membrane protein (proline/betaine ABC transporter permease), glycine betaine ABC transporter substrate-binding protein, and glycine betaine/L-proline ABC transporter ATP-binding protein, respectively, DNA and amino acid sequence determination and analyis, sequence comparisons, quantitative real-time RT-PCR expression analysis [Vibrio anguillarum serotype O1]

Teichmann, L.; Chen, C.; Hoffmann, T.; Smits, S.H.J.; Schmitt, L.; Bremer, E. From substrate specificity to promiscuity hybrid ABC transporters for osmoprotectants (2017), Mol. Microbiol., 104, 761-780 .
Organisms: Bacillus subtilis, Bacillus subtilis 168, Bacillus subtilis JH642
Natural substrates and products: ATP + H2O + quaternary amine-[quaternary amine-binding protein][side 1] -> ADP + phosphate + quaternary amine[side 2] + [quaternary amine-binding protein][side 1] [Bacillus subtilis, Bacillus subtilis 168, Bacillus subtilis JH642]
Cofactors: ATP [Bacillus subtilis]
Metals and ions: Mg2+ (required) [Bacillus subtilis]
KM: kinetic parameters for the uptake of glycine betaine via the hybrid ABC transporter OpuB::OpuCC expressed in the parent engineered strain LTB1 and its three suppressor derivatives [Bacillus subtilis]
Function: evolution (the structural genes encoding ABC-transporters OpuB and OpuC from Bacillus subtilis have most likely evolved through a duplication event but the two transporters are remarkably different in their substrate profile. The transporters are members of the type-I subfamily of ABC import systems. The substrate-binding protein-dependent ABC systems are all thought to be importers and probably originated from a common ancestor more than 3 billion years ago) [Bacillus subtilis]; malfunction (OpuB transporter lacking its solute receptor protein OpuBC is nonfunctional) [Bacillus subtilis]; malfunction (OpuC transporter lacking its solute receptor protein OpuCC is nonfunctional) [Bacillus subtilis]; physiological function (the ABC-transporters OpuB and OpuC from Bacillus subtilis function as osmoprotectant import systems. OpuB possesses narrow substrate specificity, while OpuC is promiscuous. Critical role of the binding protein OpuBC (UniProt ID Q45462) in setting the substrate specificity of ABC transporter. OpuABC, consisting of ATPase OpuBA and substrate-binding-protein OpuBC, acts as an osmoprotectant uptake system. A central role is played by the extra-cytoplasmic ligand-binding protein for the overall functioning of these importer systems. Osmostress protection under high-salinity growth conditions and import of various compatible solutes via the OpuB, OpuC, OpuB::OpuCC, and OpuC::OpuBC ABC transport systems, overview. GbsR-dependent regulation of opuB and gbsAB (glycine betaine biosynthetic gene cluster) expression) [Bacillus subtilis]; physiological function (the ABC-transporters OpuB and OpuC from Bacillus subtilis function as osmoprotectant import systems. OpuB possesses narrow substrate specificity, while OpuC is promiscuous. Critical role of the binding protein OpuCC (UniProt ID O32243) in setting the substrate specificity of ABC transporter. OpuACC, consisting of ATPase OpuCA and substrate-binding-protein OpuCC, acts as an osmoprotectant uptake system. A central role is played by the extra-cytoplasmic ligand-binding protein for the overall functioning of these importer systems. Osmostress protection under high-salinity growth conditions and import of various compatible solutes via the OpuB, OpuC, OpuB::OpuCC, and OpuC::OpuBC ABC transport systems, overview) [Bacillus subtilis]
Expression: down-regulated (the trans-acting regulatory gene gbsR encodes a repressor (GbsR) for the opuB operon) [Bacillus subtilis]
Localisation: membrane [Bacillus subtilis]
Variants: construction of hybrids between the two ABC-transporters OpuB and OpuC from Bacillus subtilis by reciprocally exchanging the coding regions for the OpuBC and OpuCC substrate-binding proteins between the corresponding opuB and opuC operons resulting in strains TMB118 and LTB1. Exchanging the binding protein between the two ABC transporters inverses the substrate specificity, OpuB::OpuCC turns into a promiscuous system, while OpuC::OpuBC now exhibits narrow substrate specificity, each in contrast to the wild-type. Both hybrid transporters possess a high affinity for their substrates but the transport capacity of the OpuB::OpuCC system is moderate due to the synthesis of only low amounts of the xenogenetic OpuCC protein. Suppressor mutations causing single amino acid substitutions in the GbsR repressor controlling the choline to glycine betaine biosynthesis pathway greatly improve OpuB::OpuCC-mediated compatible solute import through transcriptional up-regulation of the hybrid opuB::opuCC operon. OpuB transporter lacking its solute receptor protein OpuBC is nonfunctional, which is also true for OpuC. The hybrid OpuB::OpuCC transporter is inefficient to relieve osmotic stress. De-repression of transcription of the opuB::opuCC operon is responsible for enhanced growth of the suppressor mutants at high salinity [Bacillus subtilis]; construction of hybrids between the two ABC-transporters OpuB and OpuC from Bacillus subtilis by reciprocally exchanging the coding regions for the OpuBC and OpuCC substrate-binding proteins between the corresponding opuB and opuC operons resulting in strains TMB118 and LTB1. Exchanging the binding protein between the two ABC transporters inverses the substrate specificity, OpuB::OpuCC turns into a promiscuous system, while OpuC::OpuBC now exhibits narrow substrate specificity, each in contrast to the wild-type. Both hybrid transporters possess a high affinity for their substrates but the transport capacity of the OpuB::OpuCC system is moderate due to the synthesis of only low amounts of the xenogenetic OpuCC protein. Suppressor mutations causing single amino acid substitutions in the GbsR repressor controlling the choline to glycine betaine biosynthesis pathway greatly improve OpuB::OpuCC-mediated compatible solute import through transcriptional up-regulation of the hybrid opuB::opuCC operon. OpuC transporter lacking its solute receptor protein OpuBC is nonfunctional, which is also true for OpuB [Bacillus subtilis]
Subunits: the ABC transporter protein complex comprises the nucleotide-binding domain (NBD) and transmembrane domain (TMD) core components, and an extra-cytoplasmic ligand-binding protein, close structural relationship of the components of the OpuB and OpuC systems [Bacillus subtilis]

Enzyme: EC 7.6.2.9: ABC-type quaternary amine transporter.
Horn 2008, Protein: opuAA (P46920)
Horn 2008, Names used: OpuA
Dreux 2008, Protein: derivatives, cultivated on leaf surface of Petroselinum sativum [Listeria monocytogenes, Listeria monocytogenes LO28]
Dreux 2008, Names used: OpuC [Listeria monocytogenes]
Smits 2008, Protein: opuAC (P46922) (wild-type strain JH642, gene opuA)
Smits 2008, Names used: ABC transporter; OpuA
Du 2011, Protein: opuCC (O32243)
Du 2011, Names used: glycine betaine/carnitine/choline-binding protein; OpuCC
Gul 2012, Names used: OpuA
Pittelkow 2011, Protein: opuBC (Q45462) (choline-binding protein) [Bacillus subtilis, Bacillus subtilis JH642]
Pittelkow 2011, Names used: OpuBC [Bacillus subtilis]
Wolters 2010, Protein: busAB (Q7DAU8)
Hoffmann 2013, Names used: OpuA [Bacillus subtilis]
Karasawa 2013, Names used: OpuA [Lactococcus lactis]
Bashir 2014, Names used: OpuA
Gul 2013, Names used: ProU
Teichmann 2018, Protein: no activity of ABC transporter OpuF [no activity in Bacillus subtilis]
Teichmann 2018, Names used: OpuF [Bacillus infantis, Ectobacillus panaciterrae]; OpuF transporter [Bacillus infantis, Ectobacillus panaciterrae]
Ronzheimer 2018, Protein: N288_21525 (U5LFB4), N288_21505 (U5LHK3), N288_25665 (U5LHN4) (opuA operon, genes opuAA, opuAB, and opuAC encoding glycine betaine transport ATP-binding protein OpuAA (quaternary-amine-transporting ATPase), glycine betaine transport system permease protein OpuAB, and glycine betaine-binding protein OpuAC) [Bacillus infantis, Bacillus infantis NRRL B-14911]; opuAB (P46921), opuAC (P46922) (opuAB (P46921): gene opuAB encoding glycine betaine transport system permease protein OpuAB; opuAC (P46922): gene opuAC glycine betaine-binding protein OpuAC) [Bacillus subtilis, Bacillus subtilis 168]
Ronzheimer 2018, Names used: glycine betaine transport system permease protein (UniProt) [Bacillus subtilis]; glycine betaine-binding protein OpuAC (UniProt) [Bacillus subtilis]; glycine/betaine ABC transporter (UniProt) [Bacillus infantis]; N288_21505 [Bacillus infantis]; N288_21525 [Bacillus infantis]; N288_25665 [Bacillus infantis]; OpuAB [Bacillus subtilis]; OpuB [Bacillus subtilis]; OpuC [Bacillus subtilis]
Ma 2017, Protein: A0A077T980, A0A077T7U5, A0A077T7Z1, A0A097A5F2, A0A077T7R8 (A0A077T980, A0A077T7U5, A0A077T7Z1: genes proW, proX, and proV encoding glycine betaine transporter membrane protein (proline/betaine ABC transporter permease), glycine betaine ABC transporter substrate-binding protein, and glycine betaine/L-proline ABC transporter ATP-binding protein, respectively; isolated from diseased fish suffered from epidemic vibriosis in the fishery in the Northern China Sea; A0A097A5F2, A0A077T7R8: genes proW and proX encoding ABC transporter permease and choline ABC transporter substrate-binding protein (glycine/betaine ABC transporter substrate-binding protein), respectively; isolated from diseased fish suffered from epidemic vibriosis in the fishery in the Northern China Sea) [Vibrio anguillarum serotype O1, Vibrio anguillarum serotype O1 MVM425]
Ma 2017, Names used: glycine betaine transporter membrane protein (UniProt) [Vibrio anguillarum serotype O1]; proline/betaine ABC transporter permease (UniProt) [Vibrio anguillarum serotype O1]; proW [Vibrio anguillarum serotype O1]; proW (UniProt) [Vibrio anguillarum serotype O1]
Teichmann 2017, Protein: opuAB (P46921), opuAC (P46922) (opuAB (P46921): glycine betaine transport system permease protein OpuAB; opuAC (P46922): glycine betaine-binding protein OpuAC) [Bacillus subtilis, Bacillus subtilis 168, Bacillus subtilis JH642]
Teichmann 2017, Names used: glycine betaine transport system permease protein [Bacillus subtilis]; glycine betaine-binding protein [Bacillus subtilis]; OpuAB [Bacillus subtilis]; OpuAC [Bacillus subtilis]; OpuB [Bacillus subtilis]; OpuC [Bacillus subtilis]